Regulator: FLI1 (Fli-1 proto-oncogene, ETS transcription factor)
Species: Homo sapiens
Database: CollecTRI2
Regulator class: DNA-binding transcription factor
Content: signed links from curated resources and from text mining of abstracts (ExTRI2); counts in brackets are statements of an increase or a decrease

Activated targets (116):
- ACVRL1 (activin A receptor like type 1): ExTRI2; PMID 35440116
- ALDH1A1 (aldehyde dehydrogenase 1 family member A1): ExTRI2 (2 up, 0 down); PMID 33964960, 29869379
- ASB2 (ankyrin repeat and SOCS box containing 2): ExTRI2; PMID 34763718
- ATM (ATM serine/threonine kinase): ExTRI2; PMID 37398210
- ATXN1 (ataxin 1): ExTRI2; PMID 28586009
- AURKA (aurora kinase A): NTNU Curated; PMID 19074838
- AURKB (aurora kinase B): NTNU Curated; PMID 19074838
- BCL2 (BCL2 apoptosis regulator): ExTRI2, TFactS, NTNU Curated (8 up, 0 down); PMID 17727680, 30387554, 11847117, 19282832, 32210104, 10102630, 23667468
- CASP3 (caspase 3): NTNU Curated; PMID 20103643
- CAT (catalase): ExTRI2; PMID 10510472
- CCL2 (C-C motif chemokine ligand 2): ExTRI2, CytReg (4 up, 0 down); PMID 23108091, 25108845, 33268481
- CCL5 (C-C motif chemokine ligand 5): ExTRI2; PMID 27431361, 33268481, 29998198, 24580413
- CCND1 (cyclin D1): ExTRI2, NTNU Curated (3 up, 0 down); PMID 18413612, 12527902, 28418872, 31846072
- CCNE1 (cyclin E1): NTNU Curated (4 up, 0 down); PMID 15818598
- CD36 (CD36 molecule (CD36 blood group)): ExTRI2; PMID 20823267
- CD63 (CD63 molecule): ExTRI2; PMID 28255014
- CDH5 (cadherin 5): ExTRI2 (2 up, 0 down); PMID 20228226, 32627966
- CEBPA (CCAAT enhancer binding protein alpha): ExTRI2; PMID 15367440
- CEBPE (CCAAT enhancer binding protein epsilon): ExTRI2; PMID 15367440
- CSF3 (colony stimulating factor 3): ExTRI2 (4 up, 0 down); PMID 27431361, 33268481
- CTSV (cathepsin V): ExTRI2 (2 up, 0 down); PMID 23287360
- CXCL10 (C-X-C motif chemokine ligand 10): ExTRI2 (5 up, 0 down); PMID 37790939
- CXCL2 (C-X-C motif chemokine ligand 2): ExTRI2, CytReg (4 up, 0 down); PMID 27889620, 33268481
- CXCL5 (C-X-C motif chemokine ligand 5): ExTRI2 (2 up, 0 down); PMID 24292093
- CXCR3 (C-X-C motif chemokine receptor 3): ExTRI2; PMID 26538397
- DDIT3 (DNA damage inducible transcript 3): ExTRI2, GEREDB, NTNU Curated; PMID 10510472
- E2F1 (E2F transcription factor 1): ExTRI2; PMID 28008375
- E2F2 (E2F transcription factor 2): ExTRI2; PMID 31846072
- ERG (ETS transcription factor ERG): ExTRI2, TRRUST, SIGNOR, NTNU Curated, DoRothEA_A (5 up, 0 down); PMID 21536859
- ETS2 (ETS proto-oncogene 2, transcription factor): ExTRI2; PMID 28008375
- EWSR1 (EWS RNA binding protein 1): ExTRI2 (2 up, 0 down); PMID 20648560, 9052984, 10126887, 18677380, 34345016
- EYA3 (EYA transcriptional coactivator and phosphatase 3): ExTRI2, TRRUST, DoRothEA_A (4 up, 0 down); PMID 22723308, 33649104, 35633536
- FATE1 (fetal and adult testis expressed 1): ExTRI2 (3 up, 0 down); PMID 31036566
- FEZF1 (FEZ family zinc finger 1): ExTRI2; PMID 34830820
- FLI1 (Fli-1 proto-oncogene, ETS transcription factor): TRRUST, TFactS, NTNU Curated (2 up, 0 down); PMID 19829305, 24727028, 17606295
- FLOT1 (flotillin 1): ExTRI2; PMID 36805539
- FLT3LG (fms related receptor tyrosine kinase 3 ligand): ExTRI2, NTNU Curated; PMID 23320737
- FN1 (fibronectin 1): ExTRI2; PMID 26068592
- FOXM1 (forkhead box M1): ExTRI2, TRRUST (2 up, 0 down); PMID 23365673
- GATA1 (GATA binding protein 1): ExTRI2, TRRUST, TFactS, NTNU Curated, DoRothEA_A (4 up, 1 down); PMID 12724402, 8510925, 30387554, 10720139, 32210104, 22829238
- GATA2 (GATA binding protein 2): GEREDB; PMID 18718762
- GLI1 (GLI family zinc finger 1): NTNU Curated (2 up, 0 down); PMID 19189974
- GOSR1 (golgi SNAP receptor complex member 1): ExTRI2 (2 up, 0 down); PMID 26900987
- GP1BA (glycoprotein Ib platelet subunit alpha): ExTRI2, GEREDB (5 up, 0 down); PMID 12724402, 10194443, 10772879
- GP5 (glycoprotein V platelet): ExTRI2 (5 up, 0 down); PMID 10194443, 15466856, 12724402, 12556498, 10772879
- GP6 (glycoprotein VI platelet): ExTRI2, TRRUST, TFactS, SIGNOR, GEREDB, DoRothEA_A (6 up, 0 down); PMID 12359731, 26316623
- GP9 (glycoprotein IX platelet): ExTRI2, TRRUST, SIGNOR, NTNU Curated, DoRothEA_A (6 up, 0 down); PMID 10194443, 15466856, 26316623
- HBA2 (hemoglobin subunit alpha 2): ExTRI2; PMID 19282832
- HBP1 (HMG-box transcription factor 1): ExTRI2; PMID 23056458
- HDC (histidine decarboxylase): ExTRI2; PMID 37193069
- HHEX (hematopoietically expressed homeobox): ExTRI2; PMID 20676125, 28189604
- HMOX1 (heme oxygenase 1): ExTRI2, TRRUST, TFactS, NTNU Curated, DoRothEA_A; PMID 10022513, 16310515
- ID2 (inhibitor of DNA binding 2): ExTRI2, TRRUST, TFactS, DoRothEA_A (2 up, 0 down); PMID 12447693, 12527902, 16007217
- IGF1 (insulin like growth factor 1): ExTRI2; PMID 18648544
- IL10 (interleukin 10): ExTRI2, TRRUST, SIGNOR (6 up, 0 down); PMID 20879862
- IL17A (interleukin 17A): ExTRI2; PMID 32183259
- IL18 (interleukin 18): ExTRI2 (2 up, 0 down); PMID 30739075
- IL1B (interleukin 1 beta): ExTRI2; PMID 37193069, 35104574
- IL27 (interleukin 27): ExTRI2, CytReg (6 up, 0 down); PMID 26900987
- IL33 (interleukin 33): ExTRI2; PMID 29415756
- IL4 (interleukin 4): ExTRI2; PMID 24040398
- IL6ST (interleukin 6 cytokine family signal transducer): ExTRI2 (2 up, 0 down); PMID 29038846
- ITGA2B (integrin subunit alpha 2b): ExTRI2, TRRUST, TFactS, DoRothEA_A (6 up, 1 down); PMID 15466856, 8502483, 10194443, 26316623, 28586009, 16757682, 10772879, 20823267 and 1 more
- KDR (kinase insert domain receptor): GEREDB; PMID 18718762
- KIT (KIT proto-oncogene, receptor tyrosine kinase): ExTRI2 (2 up, 0 down); PMID 28586009, 14760098
- KL (klotho): ExTRI2 (2 up, 0 down); PMID 32196848
- KRT15 (keratin 15): ExTRI2; PMID 10616204
- LIF (LIF interleukin 6 family cytokine): ExTRI2 (2 up, 0 down); PMID 29038846
- LIFR (LIF receptor subunit alpha): ExTRI2 (2 up, 0 down); PMID 29038846
- LINC00092 (long independently transcribed non-coding RNA 92): ExTRI2; PMID 35799892
- LMO2 (LIM domain only 2): ExTRI2; PMID 15994290, 20676125, 19171877
- MAFG (MAF bZIP transcription factor G): ExTRI2; PMID 20823267
- MAP4K4 (mitogen-activated protein kinase kinase kinase kinase 4): ExTRI2; PMID 36805539
- MIR17HG (miR-17-92a-1 cluster host gene): ExTRI2; PMID 28410216
- MMP1 (matrix metallopeptidase 1): ExTRI2, TRRUST, NTNU Curated (8 up, 1 down); PMID 15972796, 16829517, 20879862, 9178763, 25562121
- MMP10 (matrix metallopeptidase 10): ExTRI2; PMID 20879862
- MMP3 (matrix metallopeptidase 3): ExTRI2, TFactS; PMID 20879862
- MPL (MPL proto-oncogene, thrombopoietin receptor): ExTRI2, TRRUST, TFactS, SIGNOR, NTNU Curated, DoRothEA_A (7 up, 1 down); PMID 15466856, 8639837, 11503960, 30429377, 16757682, 20823267
- MYC (MYC proto-oncogene, bHLH transcription factor): ExTRI2, NTNU Curated (3 up, 0 down); PMID 8164678, 12527902, 10084692
- NANOGP8 (Nanog homeobox retrogene P8): ExTRI2 (5 up, 0 down); PMID 31626853
- NEU1 (neuraminidase 1): ExTRI2 (3 up, 1 down); PMID 24040398, 26538397
- NFE2 (nuclear factor, erythroid 2): ExTRI2; PMID 20823267
- NKX2-2 (NK2 homeobox 2): ExTRI2 (2 up, 1 down); PMID 30680064, 25948942, 36171207
- NOS2 (nitric oxide synthase 2): ExTRI2; PMID 32673994
- NR0B1 (nuclear receptor subfamily 0 group B member 1): ExTRI2, NTNU Curated (3 up, 0 down); PMID 16206264, 23185447
- NR4A1 (nuclear receptor subfamily 4 group A member 1): ExTRI2, GOA (2 up, 0 down); PMID 31146003
- NRP1 (neuropilin 1): ExTRI2; PMID 26359450
- PAX7 (paired box 7): ExTRI2; PMID 28643791
- PECAM1 (platelet and endothelial cell adhesion molecule 1): ExTRI2 (2 up, 0 down); PMID 20228226, 32627966
- PF4 (platelet factor 4): ExTRI2, TRRUST (2 up, 0 down); PMID 23848403, 21931859, 30364711
- PLD1 (phospholipase D1): NTNU Curated; PMID 16964281
- PLD2 (phospholipase D2): NTNU Curated; PMID 16964281
- POU4F1 (POU class 4 homeobox 1): ExTRI2; PMID 20348952
- PPP3CA (protein phosphatase 3 catalytic subunit alpha): ExTRI2 (4 up, 0 down); PMID 25421497
- PRKCB (protein kinase C beta): ExTRI2; PMID 22930730
- PRKCD (protein kinase C delta): ExTRI2; PMID 35569064
- PROCR (protein C receptor): ExTRI2 (3 up, 0 down); PMID 26399195
- RAB27B (RAB27B, member RAS oncogene family): ExTRI2; PMID 20823267
- RELA (RELA proto-oncogene, NF-kB subunit): ExTRI2; PMID 34763718
- RUNX1 (RUNX family transcription factor 1): ExTRI2, NTNU Curated; PMID 22983443, 27851970
- SH2D1B (SH2 domain containing 1B): ExTRI2 (2 up, 0 down); PMID 9000139
- SLA (Src like adaptor): ExTRI2 (2 up, 0 down); PMID 12946994
- SLFN11 (schlafen family member 11): ExTRI2; PMID 34693224
- SLTM (SAFB like transcription modulator): ExTRI2; PMID 29048432
- SMAD1 (SMAD family member 1): ExTRI2; PMID 25870111
- SMAD5 (SMAD family member 5): ExTRI2; PMID 25870111
- SOX4 (SRY-box transcription factor 4): ExTRI2; PMID 37094946
- SPI1 (Spi-1 proto-oncogene): ExTRI2 (2 up, 0 down); PMID 35104574, 19289502, 19118563
- TAL1 (TAL bHLH transcription factor 1, erythroid differentiation factor): GEREDB; PMID 18718762
- TEK (TEK receptor tyrosine kinase): ExTRI2, NTNU Curated; PMID 24727028, 10981960
- TERT (telomerase reverse transcriptase): TRRUST, TFactS, NTNU Curated, DoRothEA_A (2 up, 0 down); PMID 14678994, 14611815
- TFRC (transferrin receptor): ExTRI2; PMID 28586009
- TIE1 (tyrosine kinase with immunoglobulin like and EGF like domains 1): ExTRI2; PMID 36814284
- TNFRSF14 (TNF receptor superfamily member 14): ExTRI2 (2 up, 0 down); PMID 34838790
- UPP1 (uridine phosphorylase 1): TFactS, NTNU Curated (2 up, 0 down); PMID 12874036, 16537893
- VEGFA (vascular endothelial growth factor A): ExTRI2; PMID 16720851, 28418872

Repressed targets (69):
- ANKRD26 (ankyrin repeat domain 26): ExTRI2, SIGNOR (0 up, 5 down); PMID 24430186, 35751752
- AQP1 (aquaporin 1 (Colton blood group)): ExTRI2; PMID 30270117
- CAMP (cathelicidin antimicrobial peptide): ExTRI2 (0 up, 3 down); PMID 27105895
- CASP1 (caspase 1): ExTRI2 (2 up, 1 down); PMID 30739075, 35104574, 33268481
- CCN2 (cellular communication network factor 2): ExTRI2, TRRUST, TFactS, NTNU Curated (2 up, 3 down); PMID 16829517, 16469114, 23663495
- CCR6 (C-C motif chemokine receptor 6): ExTRI2 (0 up, 3 down); PMID 34774095
- CD4 (CD4 molecule): ExTRI2; PMID 23667468
- CDKN1A (cyclin dependent kinase inhibitor 1A): TFactS, NTNU Curated (1 up, 1 down); PMID 12560328, 18757425, 20153576
- CDKN1B (cyclin dependent kinase inhibitor 1B): NTNU Curated; PMID 14871979
- CDKN1C (cyclin dependent kinase inhibitor 1C): NTNU Curated (0 up, 3 down); PMID 11423975, 20933505
- CFD (complement factor D): ExTRI2 (0 up, 3 down); PMID 31782787
- COL1A1 (collagen type I alpha 1 chain): ExTRI2 (0 up, 2 down); PMID 16829517, 25562121
- COL1A2 (collagen type I alpha 2 chain): ExTRI2, TRRUST, SIGNOR, NTNU Curated (1 up, 19 down); PMID 24058639, 11278621, 17884818, 15741186, 16829517, 24708674, 19158279, 29328472 and 2 more
- CSF1R (colony stimulating factor 1 receptor): ExTRI2; PMID 28760770
- CSF2 (colony stimulating factor 2): ExTRI2 (3 up, 1 down); PMID 33268481
- CTNNB1 (catenin beta 1): ExTRI2 (1 up, 1 down); PMID 32196848
- CTSB (cathepsin B): ExTRI2 (0 up, 3 down); PMID 22384200
- CTSL (cathepsin L): ExTRI2 (0 up, 3 down); PMID 26661692
- CXCL13 (C-X-C motif chemokine ligand 13): ExTRI2 (2 up, 3 down); PMID 37094946, 29947047
- CXCL6 (C-X-C motif chemokine ligand 6): ExTRI2, CytReg (3 up, 4 down); PMID 28507181
- DKK1 (dickkopf Wnt signaling pathway inhibitor 1): ExTRI2, NTNU Curated; PMID 20019092, 27539223
- DUOX2 (dual oxidase 2): ExTRI2; PMID 32673994
- EDNRB (endothelin receptor type B): ExTRI2 (1 up, 1 down); PMID 30332284
- EGR1 (early growth response 1): ExTRI2; PMID 20731671, 9010223
- EGR2 (early growth response 2): ExTRI2 (1 up, 1 down); PMID 26214589, 35565457, 36171207, 27314638
- ERBB4 (erb-b2 receptor tyrosine kinase 4): ExTRI2; PMID 28542597
- ESR1 (estrogen receptor 1): ExTRI2, NTNU Curated (0 up, 4 down); PMID 21451544
- ETS1 (ETS proto-oncogene 1, transcription factor): ExTRI2; PMID 28432223, 2044959
- FOS (Fos proto-oncogene, AP-1 transcription factor subunit): ExTRI2, TFactS, DoRothEA_A; PMID 35104574, 10606656
- FOXO3 (forkhead box O3): ExTRI2; PMID 29141862
- GRN (granulin precursor): ExTRI2 (3 up, 5 down); PMID 30268392, 26245842
- HBB (hemoglobin subunit beta): ExTRI2, GEREDB (1 up, 2 down); PMID 12556498
- HOXA10 (homeobox A10): ExTRI2, SIGNOR (0 up, 3 down); PMID 17688409
- IFNA1 (interferon alpha 1): ExTRI2; PMID 28248553
- IGFBP3 (insulin like growth factor binding protein 3): ExTRI2, TRRUST, TFactS, NTNU Curated, DoRothEA_A (0 up, 3 down); PMID 15282325, 21531709, 23185447, 27539223
- IL12A (interleukin 12A): ExTRI2; PMID 18692443
- IL6 (interleukin 6): ExTRI2, CytReg (3 up, 2 down); PMID 25155007, 27431361, 33268481, 29415756
- INPP5D (inositol polyphosphate-5-phosphatase D): ExTRI2, NTNU Curated (0 up, 5 down); PMID 20445019, 30387554, 32210104, 27539223, 22829238
- JUNB (JunB proto-oncogene, AP-1 transcription factor subunit): ExTRI2; PMID 35104574
- LAP3 (leucine aminopeptidase 3): ExTRI2; PMID 32673994
- LCN2 (lipocalin 2): ExTRI2; PMID 25781362
- LGALS9 (galectin 9): ExTRI2; PMID 28528914
- LOX (lysyl oxidase): ExTRI2, NTNU Curated (1 up, 4 down); PMID 21148317, 26068592, 31743080
- MDM2 (MDM2 proto-oncogene): ExTRI2, TFactS, NTNU Curated; PMID 20153576, 15592502, 32210104
- MIR145 (microRNA 145): ExTRI2; PMID 30741932
- MIR193B (microRNA 193b): ExTRI2; PMID 28542597
- MIR708 (microRNA 708): TRRUST; PMID 22723308
- MKNK1 (MAPK interacting serine/threonine kinase 1): ExTRI2 (2 up, 1 down); PMID 31894299
- NLRP3 (NLR family pyrin domain containing 3): ExTRI2 (0 up, 2 down); PMID 35836848
- OSMR (oncostatin M receptor): ExTRI2; PMID 32736577
- PDCD1 (programmed cell death 1): ExTRI2; PMID 6799269
- PHLDA1 (pleckstrin homology like domain family A member 1): TRRUST; PMID 22323082
- PI3 (peptidase inhibitor 3): ExTRI2 (0 up, 2 down); PMID 30520152
- PKD1 (polycystin 1, transient receptor potential channel interacting): ExTRI2; PMID 16510125
- PKLR (pyruvate kinase L/R): ExTRI2 (0 up, 3 down); PMID 36586017
- PKM (pyruvate kinase M1/2): ExTRI2 (0 up, 2 down); PMID 36586017
- RARA (retinoic acid receptor alpha): NTNU Curated; PMID 9444955
- RARRES2 (retinoic acid receptor responder 2): ExTRI2 (0 up, 3 down); PMID 25539827
- RB1 (RB transcriptional corepressor 1): ExTRI2, NTNU Curated (0 up, 2 down); PMID 10330185
- RXRA (retinoid X receptor alpha): ExTRI2; PMID 15273724
- SNAP25 (synaptosome associated protein 25): NTNU Curated; PMID 15021903
- SPARC (secreted protein acidic and cysteine rich): ExTRI2; PMID 34974029
- ST3GAL5 (ST3 beta-galactoside alpha-2,3-sialyltransferase 5): ExTRI2; PMID 25562121
- SYNM (synemin): ExTRI2; PMID 31461342
- TGFB1 (transforming growth factor beta 1): ExTRI2 (0 up, 3 down); PMID 32673994, 29328472, 25385187
- TGFBR2 (transforming growth factor beta receptor 2): ExTRI2, TRRUST, TFactS, GEREDB, DoRothEA_A (4 up, 2 down); PMID 10508522, 12527902, 23185447, 36171207
- TNC (tenascin C): ExTRI2, TFactS, NTNU Curated (4 up, 2 down); PMID 16245312, 10618716
- WNT3A (Wnt family member 3A): ExTRI2 (0 up, 2 down); PMID 32196848
- WT1 (WT1 transcription factor): ExTRI2; PMID 28008375

Targets with no sign in the literature, given a positive sign by the database's default rules (69):
- ADAMTS4 (ADAM metallopeptidase with thrombospondin type 1 motif 4): ExTRI2; PMID 20664926
- ADRA2B (adrenoceptor alpha 2B): ExTRI2; PMID 12356738
- AIRE (autoimmune regulator): ExTRI2; PMID 28232470
- ATP1A1 (ATPase Na+/K+ transporting subunit alpha 1): ExTRI2; PMID 29416716
- BARD1 (BRCA1 associated RING domain 1): TFactS
- BCL11B (BCL11 transcription factor B): ExTRI2; PMID 29416716
- BCL9 (BCL9 transcription coactivator): ExTRI2; PMID 27539223
- BCL9L (BCL9 like): ExTRI2; PMID 27539223
- BCR (BCR activator of RhoGEF and GTPase): ExTRI2; PMID 18692443
- BNC1 (basonuclin zinc finger protein 1): ExTRI2; PMID 34644201
- CALCB (calcitonin related polypeptide beta): ExTRI2; PMID 30741933
- CAV1 (caveolin 1): ExTRI2; PMID 23185447, 24481407
- CCK (cholecystokinin): TRRUST; PMID 17438102
- CD68 (CD68 molecule): TFactS
- CD79A (CD79a molecule): ExTRI2; PMID 14500810
- CDC34 (cell division cycle 34, ubiquitin conjugating enzyme): ExTRI2; PMID 23656784
- CDH1 (cadherin 1): ExTRI2; PMID 29869379
- CDKN2A (cyclin dependent kinase inhibitor 2A): HTRI; PMID 19340300
- CLDN5 (claudin 5): ExTRI2; PMID 31654502
- CMTM7 (CKLF like MARVEL transmembrane domain containing 7): ExTRI2; PMID 31846072
- CPA3 (carboxypeptidase A3): ExTRI2; PMID 37193069
- CXCR2 (C-X-C motif chemokine receptor 2): ExTRI2; PMID 37193069
- DLL4 (delta like canonical Notch ligand 4): ExTRI2; PMID 32627966
- DNMT1 (DNA methyltransferase 1): ExTRI2; PMID 30537986
- DNTT (DNA nucleotidylexotransferase): TFactS
- ECRG4 (ECRG4 augurin precursor): ExTRI2; PMID 23185447
- EGFL7 (EGF like domain multiple 7): ExTRI2; PMID 20808444
- ELF4 (E74 like ETS transcription factor 4): ExTRI2; PMID 34084162
- ENG (endoglin): ExTRI2; PMID 16484587
- EP300 (EP300 lysine acetyltransferase): TRRUST; PMID 24058639
- FLII (FLII actin remodeling protein): TFactS
- GATA4 (GATA binding protein 4): ExTRI2; PMID 22056786
- GLG1 (golgi glycoprotein 1): ExTRI2; PMID 29416716
- HDAC1 (histone deacetylase 1): TRRUST; PMID 24058639
- HSPB1 (heat shock protein family B (small) member 1): ExTRI2; PMID 32284788, 32409605
- KCNN2 (potassium calcium-activated channel subfamily N member 2): ExTRI2; PMID 23185447
- KLF1 (KLF transcription factor 1): ExTRI2; PMID 30387554
- KRT8 (keratin 8): TFactS
- L1CAM (L1 cell adhesion molecule): ExTRI2; PMID 35003395
- LDOC1 (LDOC1 regulator of NFKB signaling): ExTRI2; PMID 23185447
- LYL1 (LYL1 basic helix-loop-helix family member): ExTRI2, TFactS; PMID 12659809
- MAPK3 (mitogen-activated protein kinase 3): ExTRI2; PMID 32210104
- MMP2 (matrix metallopeptidase 2): TFactS
- MMP9 (matrix metallopeptidase 9): ExTRI2, TFactS; PMID 20228226
- MYBL2 (MYB proto-oncogene like 2): ExTRI2; PMID 31511524
- MYH10 (myosin heavy chain 10): ExTRI2; PMID 28255014
- NANOG (Nanog homeobox): ExTRI2; PMID 31626853
- NOTCH1 (notch receptor 1): ExTRI2; PMID 32627966
- OCLN (occludin): ExTRI2; PMID 31654502
- PIK3CA (phosphatidylinositol-4,5-bisphosphate 3-kinase catalytic subunit alpha): ExTRI2; PMID 32210104
- POLR2G (RNA polymerase II subunit G): TFactS
- PROM1 (prominin 1): ExTRI2; PMID 29869379
- RUNX1T1 (RUNX1 partner transcriptional co-repressor 1): ExTRI2; PMID 27851970
- RUNX3 (RUNX family transcription factor 3): ExTRI2; PMID 34084162
- S100A12 (S100 calcium binding protein A12): ExTRI2; PMID 33068321
- SMAD6 (SMAD family member 6): ExTRI2; PMID 21576367
- SOX17 (SRY-box transcription factor 17): ExTRI2; PMID 28091527
- TET1 (tet methylcytosine dioxygenase 1): ExTRI2; PMID 30537986
- TJP1 (tight junction protein 1): ExTRI2; PMID 31654502
- TLR9 (toll like receptor 9): ExTRI2; PMID 18692443
- TNF (tumor necrosis factor): ExTRI2; PMID 35104574
- TNNC1 (troponin C1, slow skeletal and cardiac type): TFactS
- TP53 (tumor protein p53): ExTRI2; PMID 15592502
- VIM (vimentin): ExTRI2; PMID 29869379
- VWF (von Willebrand factor): ExTRI2; PMID 35143643
- WAS (WASP actin nucleation promoting factor): ExTRI2; PMID 33717090
- WASL (WASP like actin nucleation promoting factor): ExTRI2; PMID 33717090
- WIPF1 (WAS/WASL interacting protein family member 1): ExTRI2; PMID 33717090
- ZMIZ1 (zinc finger MIZ-type containing 1): ExTRI2; PMID 34084162
